Pathway figure: KEGG pathway analysis
Paper: Mechanism of action of Salvia miltiorrhiza on avascular necrosis of the femoral head determined by integrated network pharmacology and molecular dynamics simulation. Xiangjin Wang, et al. Sci Rep. 2024;14(NA). PMC11574184, F6
Possible Homo sapiens genes, matched automatically to the figure's text: CD4, TNF, AN, INA, TRADD, CYLD, XIAP, NOD2, SELE, TRA

Caption: KEGG pathway analysis. (a) IL-17 signaling pathway. (b) TNF signaling path-way
